The pathway activated by drug-induced perturbation of rRNA synthesis
Treating hematological malignancies with drugs inhibiting ribosome biogenesis: when and why. Enrico Derenzini, et al. J Hematol Oncol. 2018;11:75. PMC5984324, F1

Schematic representation of the pathway activated by drug-induced perturbation of rRNA synthesis. Ribosomal proteins (RPs), no longer used for ribosome building, bind to MDM2, thus inhibiting its ubiquitin ligase activity toward p53 and the proteasome digestion of the tumor suppressor. As a consequence, p53 accumulates and induces transcription of p21, PUMA, and BAX. P21 is responsible for the cell cycle arrest by hindering pRb phosphorylation: in fact, hypo-phosphorylated pRb binds to and inhibits the activity of the transcription factor E2F1, whose target gene products are necessary for cell cycle progression. The induction of the pro-apoptotic factors PUMA and BAX activates the process of apoptotic cell death

Text mining of the figure suggests these Homo sapiens genes: E2F8, E2F1, E2F2, E2F3, E2F7, BAX, E2F6, BBC3, TP53, MDM2, E2F5, E2F4
